A compound

Properties:
* Formula: C27H42O4
* Exact mass: 430.3083
* Mol weight: 430.62

Pathways:
* Biosynthesis of plant secondary metabolites (map01060)

Classification:
* Lipids > ST  Sterol lipids > ST01 Sterols > ST0108 Spirostanols and derivatives
* Phytochemical compounds > Terpenoids > Steroids > Spirostan

The compound described above: Hecogenin
KEGG compound C08902
Also called: (3beta,5alpha,25R)-3-hydroxyspirostan-12-one

Cross-references:
* CAS: 467-55-0
* PubChem: 11095
* ChEBI: 5633
* LIPIDMAPS: LMST01080014
* KNApSAcK: C00003580
* J-GLOBAL: J12.118E
